GalR regulon
Vibrio cholerae O1 biovar eltor str. N16961, RegPrecise 3

Biological process: Galactose utilization
Effector: Galactose
Regulator family: LacI
Regulator locus tag: VC2337
Regulog: GalR - Vibrionales
Regulator type: Transcription factor
Regulation mode: repressor
Size: 5 genes in 3 operons
Method: comparative genomics reconstruction; positions are relative to the first gene's start codon

Regulated operons:
Operon galR
  Site: CATTAAAAACGTTTACACTT at -139 (score 5.5)
  galR (VC2337): Transcriptional regulator for galactose and lactose utilization, LacI family
Operon mglB
  Site: CTGAGTAAACGTTTTCACTG at -107 (score 5.4)
  mglB (VC1325): Galactose/methyl galactoside ABC transport system, D-galactose-binding periplasmic protein MglB (TC 3.A.1.2.3)
Operon galT-galK-galM
  Site: TTGTGAAAGCGTTTACACTG at -162 (score 5.6)
  galT (VC1596): Galactose-1-phosphate uridylyltransferase (EC 2.7.7.12)
  galK (VC1595): Galactokinase (EC 2.7.1.6)
  galM (VC1594): Aldose 1-epimerase (EC 5.1.3.3)
